Landomycin B
KEGG compound C18823

## Properties
- Formula: C49H64O20
- Exact mass: 972.3991
- Mol weight: 973.0205

## Reactions
- Landomycin J <=> Landomycin B (R09361)
- Landomycin B <=> Landomycin A (R09362)

## Pathways
- Biosynthesis of type II polyketide products (map01057)

## Classification
- Lipids > PK  Polyketides > PK08 Angucyclines

## Cross-references
- PubChem: 124489497
- ChEBI: 70062
